Pathway figure: Pathway of compound-known target-ER-positive breast cancer network (blue circle stands for compound target; red diamond stands for pathway; green hexagon stands for herb)
Paper: Exploring the Pharmacological Mechanism of Danzhi Xiaoyao Powder on ER-Positive Breast Cancer by a Network Pharmacology Approach. Kailin Yang, et al. Evid Based Complement Alternat Med. 2018;2018:5059743. PMC5859839, F11
Candidate Homo sapiens genes, from OCR of the figure and alias matching: CHRM2, TNF, FOS, PPP3CA, IL6, ACACA, MAPK10, BAX, MMP2, ESR1, CCL2, IGFBP3, RXRA, CXCL2, MMP3, PTEN, IRF1, BCL2, HK2, SELE, EGF, INSR, IL10, SPP1, CHUK, IL1B, JUN, MTOR, NOS3, KDR, NFKBIA, IL4, IL2, ADRA1A, PTGS2, HSP90AB1, ESR2, CAT, CDK1, ELK1, SIRT1, PLAU, PRKCB, HSP90AA1, RAF1, SI, NOS2, PRKCA, RELA, IFNG, MYC, BCL2L1, CD40LG, IKBKB
